Genomic landscape of splicing regulators

Organism: Plasmodium falciparum 3D7
Source: Malaria Parasite Metabolic Pathways (MPMP)

Category: Genetic Information Processing > Transcription- Biogenesis of RNA

Proteins in the map:
- PF3D7_1359400: Cugbp Elav-like family member 1
- PF3D7_1019300: zinc finger protein, putative
- PF3D7_1134600: zinc finger protein, putative
- PF3D7_1415300: RNA-binding protein Nova-1, putative
- PF3D7_0606500: polypyrimidine tract binding protein, putative
- PF3D7_1107100
- PF3D7_1224300: polyadenylate-binding protein 1, putative
- PF3D7_1321700: splicing factor 1
- PF3D7_0623600: splicing factor-like protein, putative
- PF3D7_1024200: RNA-binding protein, putative
- PF3D7_1353400: Ran-binding protein, putative
- PF3D7_1461600: splicing factor 3B subunit 2, putative
- PF3D7_0924700: splicing factor 3A subunit 3, putative
- PF3D7_1468800
- PF3D7_1119300: splicing factor U2AF small subunit, putative
- PF3D7_0517300: serine/arginine-rich splicing factor 1
- PF3D7_1126800: alternative splicing factor sr-mg, putative
- PF3D7_1022400: serine/arginine-rich splicing factor 4
- PF3D7_0503300: serine/arginine-rich splicing factor 12
- PF3D7_1407000: LCCL domain-containing protein
- PF3D7_1454300: snf1-related serine/threonine protein kinase kin
- PF3D7_0414500: RNA-binding protein, putative
- PF3D7_1004400: RNA-binding protein, putative
- PF3D7_1126900: small nuclear ribonucleoprotein F, putative
- PF3D7_1006800: G-strand-binding protein 2
- PF3D7_0521700: ATP-dependent RNA helicase ddx1, putative
- PF3D7_0822300: small nuclear ribonucleoprotein G, putative
- PF3D7_0218500: small nuclear ribonucleoprotein Sm D2, putative
